Category: Hepatolenticular Degeneration
Organism: Homo sapiens
Source: DisGeNet, disease

Members (24):
- A2M, AHCY, ANKS1B, ANXA5, APOE, ASMT, ATP7B, BHMT, CAMK2A, CP, CXCL8, HAMP, IL10, IL6, LOX, LOXL2, NDUFB7, PPP3CA, PPP3CB, PRNP, SDHAF2, SNCA, TIMP1, TNF